alanine biosynthesis II

Organism: Homo sapiens
Source: HumanCyc 17.1

Identifier: ALANINE-SYN2-PWY
Pathway class: L-alanine Biosynthesis
Evidence: computational, experimental
References: PMID 11863375

Summary:
Alanine is an essential component of protein (as L-alanine) and peptidoglycan (as a roughly 3:1 mix of D- and L-alanine). Only about a tenth of total alanine synthesized is incorporated into peptidoglycan. At least two pathways (alanine biosynthesis II, and alanine biosynthesis III) contribute to the synthesis of alanine. The evidence for alanine biosynthesis II comes from the reversibility of a pyruvate/glutamate transamination reaction [PMID 11863375].

Reactions in order:
1. L-glutamate + pyruvate <=> 2-oxoglutarate + L-alanine (EC 2.6.1.2; ALANINE-AMINOTRANSFERASE-RXN)
   enzyme: alanine aminotransferase, encoded by GPT; cofactors: pyridoxal 5'-phosphate; located in cytosol; evidence: experimental, PMID 1931970. Note: Human liver cytosolic alanine aminotransferase was purified to homogeneity, with a specific activity of 120 units/mg. It catalyzes the reversible transamination between alanine and α-ketoglutarate to form pyruvate and glutamate [PMID 1931970]. Alanine aminotransferase catalyzes the reversible transamination between L-alanine and α-ketoglutarate, forming pyruvate and L-glutamate. The interconversion of these four major metabolic intermediates gives this enzyme both degradative and biosynthetic roles. It participates in the alanine-glucose cycle of skeletal muscle and liver, gluconeogenesis, and glutamate generation in the brain (in [PMID 11863375]. Alanine aminotransferase is present in tissues including liver, kidney, heart, and skeletal muscle. Cytosolic and mitochondrial isoenzymes have been described (in [PMID 1931970]). Human cytosolic alanine aminotransferase 1 isoenzyme from liver has been purified [PMID 1931970]. However, the subunit structure was not reported. Rat liver cytosolic alanine aminotransferase 1 (ALT1) has been purified from normal rat liver and was found to be a homodimer [PMID 2043642]. However, two cytosolic isoforms AlaAT I and AlaAT II, have been purified from starved rat liver, and characterized as monomeric polypeptides [PMID 15663181]. Canine liver ALT1 has been cloned, expressed in Escherichia coli, and purified [PMID 16495081].
   enzyme: alanine aminotransferase, encoded by GPT2; located in cytosol; evidence: experimental, PMID 11863375. Note: Recombinant human alanine aminotransferase expressed in Escherichia coli was assayed for alanine transamination activity in soluble fractions of cell lysates [PMID 11863375]. Alanine aminotransferase catalyzes the reversible transamination between L-alanine and α-ketoglutarate, forming pyruvate and L-glutamate. The interconversion of these four major metabolic intermediates gives this enzyme both degradative and biosynthetic roles. It participates in the alanine-glucose cycle of skeletal muscle and liver, gluconeogenesis, and glutamate generation in the brain (in [PMID 11863375]. Reombinant human cytosolic alanine aminotransferase 2 isoenzyme from adipose tissue was expressed in Escherichia coli. The polypeptide molecular mass was determined by SDS-PAGE [PMID 11863375].

Genes (2): GPT, GPT2
